Ortholog: ankyrin repeat and LEM domain-containing protein 1
KEGG ortholog K21411
Symbol: ANKLE1, LEM3

## Functional classification
- KEGG Orthology (KO) > Brite Hierarchies > Protein families: genetic information processing > DNA repair and recombination proteins
- DNA repair and recombination proteins > Eukaryotic type > Other factors with a suspected DNA repair function > Nucleases

## Genes in model organisms
- Homo sapiens (human): ANKLE1
- Mus musculus (house mouse): Ankle1
- Drosophila melanogaster (fruit fly): CG42391, CG8679
- Caenorhabditis elegans (nematode): lem-3
- Rattus norvegicus (rat): Ankle1
- Danio rerio (zebrafish): zgc:85936

## References
- Brachner A et al. The endonuclease Ankle1 requires its LEM and GIY-YIG motifs for DNA cleavage in vivo. J Cell Sci 125:1048-57 (2012) doi:10.1242/jcs.098392
